ADRA1B (adrenergic, alpha-1B-, receptor)
Signalling relations curated in SPIKE. Organism: Homo sapiens.

Member of: Rhodopsin-alpha (family)
Upstream: HIF-1 activates (+) ADRA1B by transcription regulation [Hirota 2002, PMID 14517667]
Interacts with: FLNC (Y2H) [PMID 17145710]; PPP1R9B [PMID 17464283]; AP2M1 (IP) [PMID 16713569]